Caption: A summary of differentially expressed proteins related to the response of leaves to salt stress and the KEGG pathways involved. The protein is represented by a pink circle; the KEGG pathway it participates in is represented by a blue circle. The size of the blue circle represents the number of proteins involved in its pathway.
Paper: Integrated physiological, proteomic, and metabolomic analyses of pecan cultivar ‘Pawnee’ adaptation to salt stress. Yun Jiao, et al. Sci Rep. 2022;12:1841. PMC8814186, F5
Pathway figure: Integrated physiological, proteomic, and metabolomic analyses of pecan cultivar ‘Pawnee’ adaptation to salt stress
